E3 ubiquitin ligase: RCHY1 (ring finger and CHY zinc finger domain containing 1)
Species: Homo sapiens
Database: UbiBrowser, known E3 ligase substrates
Description: E3 family: RING

Substrates (14):
- CHEK2 (checkpoint kinase 2): PMID 23449389
- TP63 (tumor protein p63): PMID 23235527
- TP73 (tumor protein p73): PMID 21994467
- COPE (coat protein complex I subunit epsilon): PIRH2 promotes the ubiquitylation of epsilon-COP in vitro and in vivo and consequently promotes the degradation of epsilon-COP; PMID 17721809
- ITCH (itchy E3 ubiquitin protein ligase): This down-regulation is shown to involve the ubiquitination of AIP4 by Pirh2; PMID 33569599
- ELAVL1 (ELAV like RNA binding protein 1): We demonstrated that Pirh2 ubiquitinated the HuR protein facilitating its proteasome-mediated degradation in cells.; PMID 34091597
- SRP9 (signal recognition particle 9): PMID 22199232
- CDKN1B (cyclin dependent kinase inhibitor 1B): Our results suggest that Pirh2 mediates the degradation of p27(Kip1) and participates in cell proliferation in human HCC; PMID 21236467
- GORAB (golgin, RAB6 interacting): A newly identified Pirh2 substrate SCYL1-BP1 can bind to MDM2 and accelerate MDM2 self-ubiquitination; PMID 20598683
- POLQ (DNA polymerase theta): PMID 21791603
- HDAC1 (histone deacetylase 1): Pirh2 is a RING finger type ubiquitin ligase which ubiquitylates various proteins including p53, p27(Kip1), HDAC1, and epsilon-COP; PMID 18344599
- POLH (DNA polymerase eta): PMID 22199232
- TP53 (tumor protein p53): It has been suggested that measles virus phosphoprotein may inhibit ubiquitination of Pirh2, which has been reported to be overexpressed in lung carcinoma and is responsible for degrading the cell cycle regulator p53; PMID 19895323
- SRPRB (SRP receptor subunit beta): Pirh2 interacts with and ubiquitylates signal recognition particle receptor beta subunit; PMID 18344599
